U 0126
Oncorhynchus mykiss, Comparative Toxicogenomics Database, MeSH C113580

Interactions in context:
- U 0126 inhibits the reaction [Copper results in increased activity of CASP3 protein] (PMID 16672322)
- U 0126 inhibits the reaction [Copper results in increased activity of CASP7 protein] (PMID 16672322)
